6-Prenylnaringenin
KEGG compound C09832
Also called: 5,7,4'-Trihydroxy-6-prenylflavanone

[Properties]
  Formula: C20H20O5
  Exact mass: 340.1311
  Mol weight: 340.37

[Classification]
  Lipids > PK  Polyketides > PK12 Flavonoids > PK1214 Flavanones

[Cross-references]
  CAS: 68236-13-5
  PubChem: 12020
  LIPIDMAPS: LMPK12140277
  KNApSAcK: C00000997
  NIKKAJI: J607.004C
